Double-Stranded-DNA-with-terminal-PO4s (cpd26982) in ModelSEED biochemistry

formula C30H42O38P8R8, charge -10; SMILES *OP(=O)([O-])O[C@H]1C[C@H](*)O[C@@H]1COP(=O)([O-])O[C@H]1C[C@H](*)O[C@@H]1COP(=O)([O-])O[C@H]1C[C@H](*)O[C@@H]1COP(=O)([O-])[O-].*OP(=O)([O-])O[C@H]1C[C@H](*)O[C@@H]1COP(=O)([O-])O[C@H]1C[C@H](*)O[C@@H]1COP(=O)([O-])O[C@H]1C[C@H](*)O[C@@H]1COP(=O)([O-])[O-]

Synonyms: a double stranded DNA with 5'-terminal phosphate

MetaCyc Double-Stranded-DNA-with-terminal-PO4s

Formed in:
- ATP + DNA-N <=> ADP + Phosphate + Double-Stranded-DNA-with-terminal-PO4s (rxn17816, EC 3.1.21.3)
- H2O + DNA-N <=> Double-Stranded-DNA-with-terminal-PO4s (rxn17817, EC 3.1.21.4)
- H2O + Double-Stranded-DNAs <=> 2 Double-Stranded-DNA-with-terminal-PO4s (rxn42062, EC 3.1.21.4)
- H2O + Double-Stranded-DNAs <=> Double-Stranded-DNA-with-terminal-PO4s (rxn47053, EC 3.1.21.5)
- H2O + ATP + DNA-N <=> ADP + Phosphate + Double-Stranded-DNA-with-terminal-PO4s (rxn47916, EC 3.1.21.3)
- H2O + ATP + Double-Stranded-DNAs <=> ADP + Phosphate + 2 Double-Stranded-DNA-with-terminal-PO4s (rxn59520)